Ortholog: N-acyl-2-dehydroaromatic-amino-acid cyclase / N-acyl-aromatic-amino-acid desaturase
KEGG ortholog K29150
Symbol: oxzB
EC: 6.1.3.2, 1.3.3.19
